Pathway figure: Is Poor Lithium Response in Individuals with Bipolar Disorder Associated with Increased Degradation of Tryptophan along the Kynurenine Pathway? Results of an Exploratory Study
Paper: Is Poor Lithium Response in Individuals with Bipolar Disorder Associated with Increased Degradation of Tryptophan along the Kynurenine Pathway? Results of an Exploratory Study. Frederike T. Fellendorf, et al. J Clin Med. 2022 May;11(9):2517. PMC9103936, F1

Caption: Biochemical pathway of tryptophan metabolism via serotonin and kynurenine.
